# EHMT2 (euchromatic histone lysine methyltransferase 2)

Organism: Homo sapiens
Source: OmniPath curated transcription factor targets

Targets, with the resources that list them (4):
- CDKN1A (cyclin dependent kinase inhibitor 1A): TRRUST; PMID 16287849
- BIRC5 (baculoviral IAP repeat containing 5): TRRUST; PMID 17124180
- SIAH1 (siah E3 ubiquitin protein ligase 1): TRRUST; PMID 21847359
- RUNX3 (RUNX family transcription factor 3): TRRUST; PMID 18850007
